Type: protein
Organism: Homo sapiens

Targets:
- [this protein] up-regulates NR1H2 by binding. PMID 14993927
- [this protein] up-regulates the activity of PML-RARalpha (fusion protein) by binding. PMID 17613434
- [this protein] up-regulates PPARA by binding. PMID 11237216
- [this protein] up-regulates PPARD by binding. PMID 11237216
- [this protein] up-regulates PPARG by binding. PMID 11237216
- [this protein] up-regulates RAR (protein family) by binding. PMID 1310351
- [this protein] up-regulates RARA by binding. PMID 1310351
- [this protein] up-regulates RARB by binding. PMID 1310351
- [this protein] up-regulates RARG by binding. PMID 1310351
- [this protein] up-regulates THR (protein family) by binding. PMID 10976919
- [this protein] up-regulates the activity of THR (protein family) by binding. PMID 10976919
- [this protein] up-regulates THRA by binding. PMID 10976919
- [this protein] up-regulates THRB by binding. PMID 10976919
- [this protein] down-regulates CTNNB1 by binding. PMID 12771132
- [this protein] increases the expression of CPT1B by transcriptional regulation (indirect). PMID 15356291

Regulator: RXRA
Identifier: P19793
Protein name: Retinoic acid receptor RXR-alpha